# Iprodione
KEGG compound C11208
Also called: Rovrol; Rovral

## Properties
Formula: C13H13Cl2N3O3
Exact mass: 329.0334
Mol weight: 330.16

## Classification
Pesticides > Pesticides > Fungicides > Dicarboximide fungicides

## Cross-references
CAS: 36734-19-7
PubChem: 13389
ChEBI: 28909
NIKKAJI: J3.500I
